CASP7: innate immunity interactions
Curated in InnateDB. Organism: Homo sapiens.

- CASP7 physically interacts with BIRC2 (physical interaction). gst pull down, PMID 16339151; pull down, PMID 9384571; pull down, PMID 19258326; enzymatic study, PMID 19258326; affinity chromatography technology, PMID 15580265
- CASP7 physically interacts with BIRC3 (physical interaction). gst pull down, PMID 16339151; pull down, PMID 9384571; unspecified method, PMID 10862606
- Cleavage reaction involving ARHGDIA and CASP7 (protein cleavage; CASP7 as enzyme, ARHGDIA as enzyme target). protease assay, T cell, T-lymphocyte cell line, PMID 19559631
- Cleavage reaction involving CASP7 and Birc6 (cleavage; Birc6 as enzyme target, CASP7 as enzyme). protease assay, kidney cell line, PMID 15200957
- Cleavage reaction involving CASP7 and Gzmb (protein cleavage; Gzmb as enzyme, CASP7 as enzyme target). protease assay, T cell, T-lymphocyte cell line, PMID 17283187; protease assay, PMID 8631895
- Cleavage reaction involving CASP7 and Gzmb (protein cleavage; Gzmb as enzyme, CASP7 as enzyme target; Gzmb dna). protease assay, T cell, T-lymphocyte cell line, PMID 17283187; protease assay, PMID 8631895
- Cleavage reaction involving CASP7 and Il33 (protein cleavage; CASP7 as enzyme, Il33 as enzyme target). protease assay, PMID 19559631
- Cleavage reaction involving CASP7 and PARP1 (cleavage; PARP1 as enzyme, CASP7 as enzyme target). protease assay, embryonic kidney cell line, PMID 9875225
- Cleavage reaction involving CASP7 and PLA2G4A (cleavage; PLA2G4A as enzyme, CASP7 as enzyme target). protease assay, PMID 9875225
- Cleavage reaction involving COPS6 and CASP7 (cleavage; COPS6 as enzyme target, CASP7 as enzyme). cleavage reaction, PMID 17337451
- Cleavage reaction involving CTSG and CASP7 (cleavage; CASP7 as enzyme, CTSG as enzyme target). protease assay, PMID 15650747
- Cleavage reaction involving EGFR and CASP7 (cleavage; EGFR as enzyme, CASP7 as enzyme target). protease assay, PMID 11226410
- Cleavage reaction involving GZMB and CASP7 (cleavage; CASP7 as enzyme, GZMB as enzyme target). protease assay, PMID 15650747
- Cleavage reaction involving GZMB and CASP7 (protein cleavage; GZMB as enzyme, CASP7 as enzyme target). protease assay, T cell, T-lymphocyte cell line, PMID 15569669; protease assay, T cell, T-lymphocyte cell line, PMID 17283187; protease assay, T cell, T-lymphocyte cell line, PMID 19103589
- Cleavage reaction involving HDAC7 and CASP7 (cleavage; CASP7 as enzyme, HDAC7 as enzyme target). protease assay, PMID 18458084
- Cleavage reaction involving IL33 and CASP7 (protein cleavage; CASP7 as enzyme, IL33 as enzyme target). protease assay, PMID 19559631
- Cleavage reaction involving PTGES3 and CASP7 (protein cleavage; CASP7 as enzyme, PTGES3 as enzyme target). protease assay, T cell, T-lymphocyte cell line, PMID 19559631
- Cleavage reaction involving XIAP and CASP7 (protein cleavage; CASP7 as enzyme, XIAP as enzyme target). protease assay, T cell, T-lymphocyte cell line, PMID 19559631
- Complex of 3 interactors (cleavage reaction; CASP7 as enzyme, PARP1 as enzyme target). enzymatic study, PMID 9875225
- Complex of 3 interactors (cleavage reaction; CASP7 as enzyme, PLA2G4A as enzyme target). enzymatic study, PMID 9875225
- Complex of 4 interactors (physical association). coimmunoprecipitation, epithelial cell, breast adenocarcinoma cell line, PMID 16352606
- Complex of 4 interactors (physical interaction). coimmunoprecipitation, epithelial cell, breast adenocarcinoma cell line, PMID 16352606
- EGR1 interacts with CASP7 (transcriptional regulation; CASP7 dna). chromatin immunoprecipitation assay, prostate cancer cell line, PMID 19032775
- XIAP physically interacts with CASP7 (physical interaction). pull down, PMID 9525868; gst pull down, PMID 9545235; gst pull down, PMID 9230442; gst pull down, PMID 11359776; x-ray crystallography, PMID 11257231; gst pull down, PMID 11257231; anti tag coimmunoprecipitation, kidney cell line, PMID 15200957; x-ray crystallography, PMID 11257230; gst pull down, PMID 11257230; affinity chromatography technology, PMID 9525868; pull down, PMID 11257232; pull down, PMID 11359776; pull down, PMID 9230442; pull down, PMID 9384571; unspecified method, PMID 15650747; pull down, PMID 14512414; pull down, PMID 11257231; pull down, PMID 11257230; pull down, PMID 23979166; coimmunoprecipitation, PMID 15200957; affinity chromatography technology, PMID 15580265